THRSP: pathway-derived functional interactions
Reactome functional interaction network. Organism: Homo sapiens.

- THRSP is functionally linked, without direction, to [same complex, shared input] MID1IP1.